REPS2 (Homo sapiens): relations recorded in PhosphoSitePlus

REPS2 has its phosphorylation controlled by CDK1 [PMID 10764745, 22617229, 24719451, 24782546, 27251275].